Reaction: N-Substituted aminoacyl-tRNA + H2O = N-Substituted amino acid + tRNA
Mass and charge balanced.
Compounds:
- N-Substituted aminoacyl-tRNA (MNXM740049; keggC:C03880), C18H26NO18P2*5, charge 0, SMILES [*]C(=O)N[C@@H]([*])C(=O)O[C@H]1[C@@H](O)[C@H]([*])O[C@@H]1COP(=O)(O)O[C@H]1[C@@H](O)[C@H]([*])O[C@@H]1COP(=O)(O)O[C@H]1[C@@H](O)[C@H]([*])O[C@@H]1CO
- H2O (WATER; mnx:WATER), H2O, charge 0, SMILES [H]O[H]
- N-Substituted amino acid (MNXM741539; keggC:C03523), C3H3NO3*2, charge 0, SMILES [*]C(=O)NC([*])C(=O)O
- tRNA (MNXM91319; keggC:C00066), C15H25O16P2*3, charge 0, SMILES [*][C@@H]1O[C@H](COP(=O)(O)O[C@H]2[C@@H](O)[C@H]([*])O[C@@H]2COP(=O)(O)O[C@H]2[C@@H](O)[C@H]([*])O[C@@H]2CO)[C@@H](O)[C@H]1O

The same reaction in each source database:
- KEGG: N-Substituted aminoacyl-tRNA + H2O <=> N-Substituted amino acid + tRNA

Names: aminoacyl-tRNA aminoacylhydrolase; peptidyl-tRNA hydrolase
EC numbers: 3.1.1.29 (peptidyl-tRNA hydrolase)
Source identifiers: KEGG R04238
MetaNetX MNXR148614
